MNXR201041: reaction in the MetaNetX namespace

Reaction: Delta(2)-thiazoline-2-carboxylate + 2 H(+) + NADPH = L-thiazolidine-2-carboxylate + NADP(+)
Mass and charge balanced.

The same reaction in each source database:
- Rhea 68072: Delta(2)-thiazoline-2-carboxylate + NADPH + 2 H(+) = L-thiazolidine-2-carboxylate + NADP(+)
